MNXR187983: reaction in the MetaNetX namespace

Reaction: RNA-3-prime-P-cyclase-L-lysine-guanylate + diphosphate = GTP + Protein-Histidines
Mass and charge balanced.
Compounds:
- RNA-3-prime-P-cyclase-L-lysine-guanylate (MNXM1101036; seedM:cpd36537), C16H19N8O8P*2, charge 0, SMILES [*][NH2+][C@@H](CC1=CN(P(=O)([O-])OC[C@H]2O[C@@H](N3C=NC4=C3N=C(N)NC4=O)[C@H](O)[C@@H]2O)C=N1)C([*])=O
- diphosphate (MNXM11; chebi:33019), HO7P2, charge -3, SMILES [H]OP(=O)([O-])OP(=O)([O-])[O-]
- GTP (MNXM1103553; chebi:37565), C10H12N5O14P3, charge -4, SMILES NC1=NC2=C(N=CN2[C@@H]2O[C@H](COP(=O)([O-])OP(=O)([O-])OP(=O)([O-])[O-])[C@@H](O)[C@H]2O)C(=O)N1
- Protein-Histidines (MNXM680853; seedM:cpd27934), C6H8N3O*2, charge 1, SMILES [*][NH2+][C@@H](CC1=CNC=N1)C([*])=O

The same reaction in each source database:
- ModelSEED rxn48406: GTP + Protein-Histidines = PPi + H+ + RNA-3-prime-P-cyclase-L-lysine-guanylate
